Pathway: pentose phosphate pathway
Organism: Acidovorax sp. (strain JS42)

Class: Carbohydrate degradation

Sub-pathway: D-glyceraldehyde 3-phosphate and beta-D-fructose 6-phosphate from D-ribose 5-phosphate and D-xylulose 5-phosphate (non-oxidative stage)
Step 2 of 3: Transaldolase, gene tal (Ajs_0696), UniProt A1W3W5, EC 2.2.1.2
  D-sedoheptulose 7-phosphate + D-glyceraldehyde 3-phosphate = D-erythrose 4-phosphate + beta-D-fructose 6-phosphate [RHEA:17053]
  Location: Cytoplasm
  Evidence for the pathway: by sequence model
